Ligand: ROBO2
Organism: Homo sapiens
Protein name: Roundabout homolog 2

Receptors in cell-cell communication lists:
- ROBO1 (Roundabout homolog 1): listed by ConnectomeDB2025, NicheNet v1; predicted; PMID 12504588
- ROBO2 (Roundabout homolog 2): listed by ConnectomeDB2025, connectomeDB2020; plasma membrane ligand; PMID 12504588
- DCC (Netrin receptor DCC): listed by NicheNet v1; predicted
- DLG4 (MAGUK scaffold protein DLG4): listed by NicheNet v1; predicted
- IL4R (Interleukin-4 receptor subunit alpha): listed by NicheNet v1; predicted
- ITPR3 (Inositol 1,4,5-trisphosphate-gated calcium channel ITPR3): listed by NicheNet v1; predicted
- NEO1 (Neogenin): listed by NicheNet v1; predicted
- XPR1 (Solute carrier family 53 member 1): listed by NicheNet v1; predicted